Pathway figure: Previous and revised model of the PARP pathway as a component of necroptosis
Paper: TNF-induced necroptosis and PARP-1-mediated necrosis represent distinct routes to programmed necrotic cell death. Justyna Sosna, et al. Cell Mol Life Sci. 2014;71(2):331-348. PMC3889832, F6
Text mining of the figure suggests these Homo sapiens genes: AIFM1, MAPK9, TIPARP, MAPK8, KRR1, TNFRSF1A, MAPK10, TNF, RIPK3

Caption: Previous and revised model of the PARP pathway as a component of necroptosis. a In the previously established model, the PARP pathway represents an integral component of necroptosis. In this model, binding of TNF to TNF-R1 induces activation of RIP1/RIP3, and subsequently triggers a panel of effector mechanisms such as glycogenolysis, glutaminolysis, formation of ROS, lipid peroxidation, formation of ceramide, and mitochondrial dysfunction. As a central element, the overactivation of PARP-1 causes depletion of NAD+/ATP, activation of JNK, calpains and cathepsins, mitochondrio-nuclear translocation of AIF, chromatinolysis, and finally, necroptosis. b In the revised model suggested in this study, the PARP pathway is activated, e.g., in response to DNA damage and mediates programmed necrosis independently from TNF-induced necroptosis. Although RIP1 and RIP3 participate in both pathways, they fulfill nonredundant, independent functions and do not interconnect the two pathways
